D-glycero-D-manno-heptose 7-phosphate aldose-ketose-isomerase
KEGG reaction R09768

Equation:
Sedoheptulose 7-phosphate <=> D-glycero-D-manno-Heptose 7-phosphate

Compounds:
  Sedoheptulose 7-phosphate (C05382, C7H15O10P)
  D-glycero-D-manno-Heptose 7-phosphate (C19882, C7H15O10P)

Substrate-product pairs:
  Sedoheptulose 7-phosphate / D-glycero-D-manno-Heptose 7-phosphate (RC00434)

Enzymes:
  D-sedoheptulose-7-phosphate isomerase (EC 5.3.1.28)

Orthologs:
  D-sedoheptulose 7-phosphate isomerase (gmhA, lpcA, K03271): E. coli gmhA

Cross-references:
  RHEA: 27492
